MNXR183048: reaction in the MetaNetX namespace

Reaction: UDP (MNXM1102128) + (GlcNAc)6(Man)3(Asn)1 (MNXM174091) = UDP-N-acetyl-alpha-D-glucosamine (MNXM1104529) + (GlcNAc)5(Man)3(Asn)1 (MNXM174090)
Not balanced or not checked.

The same reaction in each source database:
- ModelSEED rxn39581: UDP-N-acetylglucosamine + (GlcNAc)5(Man)3(Asn)1 = UDP + (GlcNAc)6(Man)3(Asn)1
- ModelSEED rxn39842: UDP-N-acetylglucosamine + (GlcNAc)5(Man)3(Asn)1 = UDP + (GlcNAc)6(Man)3(Asn)1
- ModelSEED rxn39843: UDP-N-acetylglucosamine + (GlcNAc)5(Man)3(Asn)1 = UDP + (GlcNAc)6(Man)3(Asn)1
